Candidate Homo sapiens genes, from OCR of the figure and alias matching: WNT1, WNT2, WNT2B, WNT3, WNT3A, WNT4, WNT6, WNT7A, WNT7B, WNT8A, WNT8B, WNT9A, WNT9B, WNT10A, WNT10B, WNT11, WNT16, WNT5A, WNT5B, GSK3A, GSK3B, CTNNB1, CD36, TGFB1, TGFB2, TGFB3, SMAD3, SMAD2, STAT3, EPHB2, MAPK1, MAPK3, RELA, SYT1, GORASP1, WNK1, H1-0, H1-1, H1-2, H1-3, H1-4, H1-5, H1-6, H1-7, H1-8, H1-10, H2AB1, H2AJ, H2AZ2, H2AX, MACROH2A1, MACROH2A2, H2AZ1, H2AC1, H2AC6, H2AC7, H2AC12, H2AC14, H2AC21, H2AC20, H2AC25, H2BC1, H2BC3, H2BC5, H2BC9, H2BC11, H2BC12, H2BC13, H2BC14, H2BC15, H2BC17, H2BC18, H2BC19P, H2BC20P, H2BC21, H2BC26, H2BC12L, H2BW2, H2BW1, H3-4, H3-5, H4C7, PTK2B, SOX4, MAPK11, MAPK12, MAPK13, MAPK14, MAPK8, MAPK9, MAPK10, TWIST1, SNAI1, ITK, SLC22A3

Caption: Palmitate, oleate, their transporter CD36 and FAO activate multiple signaling mediators, including the Wnt and TGF-β pathway, leading to EMT and cancer invasion. Lipid metabolism also enables EMT-independent motility involving β1-integrin expression and an epigenetic memory leading to tumor innervation. CD36, Cluster of differentiation 36; STAT3, Signal transducer and activator of transcription 3; ERK, Extracellular signal-regulated kinases, Wnt, Wingless-related integration site; GSK3, Glycogen synthase kinase 3; TGF-β, Transforming growth factor beta; SMAD2/3, Mothers against decapentaplegic homolog 2/3; p65, p65 subunit of nuclear factor kappa-light-chain-enhancer of activated B cells; SOX4, SRY-Box Transcription Factor 4; Ac, Acetylation; MAPK, Mitogen-activated protein kinase; PYK2, Protein tyrosine kinase 2; TWIST, Twist-related protein; ZEB, Zinc finger E-box binding homeobox; SNAIL, Snail family transcriptional repressor 1; EMT, Epithelial-mesenchymal transition; Me, Methylation
Paper: Metabolic adaptations in cancer progression. Yiming Peng-Winkler, et al. Physiol Rev. 2026 Jan 01;106(1). PMC7618854, F4A
Pathway figure: Lipids and their metabolism support cancer invasion
